EC 3.5.1.23, ceramidase (SABIO-RK enzyme)
Other names: acylsphingosine deacylase; N-acylsphingosine amidohydrolase; glycosphingolipid ceramide deacylase
Class: Hydrolases > Acting on carbon-nitrogen bonds, other than peptide bonds > In linear amides

Reactions measured:
- H2O + N-Acylsphingosine <-> Carboxylate + Sphingosine
- H2O + N-Acylsphingosine <-> Fatty acid + Sphingosine
- H2O + Dihydroceramide <-> Fatty acid + Sphinganine
- H2O + Phytoceramide <-> Fatty acid + Phytosphingosine
- Dodecanoate + Sphingosine <-> H2O + N-Dodecanoylsphingosine
- H2O + N-Stearoyl-D-sphingosine <-> Sphingosine + Stearate
- H2O + N-Octanoyl-D-sphingosine <-> Octanoate + Sphingosine
- H2O + N-Octanoylsphinganine <-> Octanoate + Sphinganine
- H2O + N-Hexanoyl-D-erythro-sphingosine <-> Hexanoate + Sphingosine
- H2O + N-Palmitoylsphinganine <-> Palmitate + Sphinganine
- H2O + N-Oleoyl-D-sphingosine <-> Oleate + Sphingosine
- H2O + N-Acetyl-D-sphingosine <-> Acetate + Sphingosine
- H2O + D-Erythro-dodecanoyl-7-nitrobenz-2-oxa-1,3-diazolylceramide <-> Sphingosine + N-[12-(7-Nitrobenzo-2-oxa-1,3-diazolyl)amino]dodecanoic acid
- H2O + N-Palmitoylsphingosine <-> Palmitate + Sphingosine
- H2O + N-Myristoyl-D-sphingosine <-> Myristic acid + Sphingosine
- H2O + N-Eicosanoyl-D-sphingosine <-> Arachidic acid + Sphingosine
- H2O + Gondoylsphingosine <-> Sphingosine + Gondoic acid
- H2O + N-Lignoceroylsphingosine <-> Sphingosine + Lignoceric acid
- H2O + Nervonoylsphingosine <-> Sphingosine + Nervonic acid